Curated model of A. baumannii ATCC 19606 (BioModels MODEL2406250008): Purine metabolism; rn00330 Arginine and proline metabolism; rn00791 Atrazine degradation; rn01100 Metabolic pathways; rn01120 Microbial metabolism in diverse environments
Organism: Acinetobacter baumannii ATCC 19606 = CIP 70.34 = JCM 6841
1 reaction and 3 genes.

1. Urea amidohydrolase, EC 3.5.1.5
   Urea + H2O => CO2 + 2 Ammonia  (cytoplasm)
   Genes: PROKKA_00275 and PROKKA_00276 and PROKKA_00274